Reaction: 4 oxidized [2Fe-2S]-[ferredoxin] (MNXM1089881) + 2-oxospirilloxanthin (MNXM5487) + 3 H2O (WATER) = 4 reduced [2Fe-2S]-[ferredoxin] (MNXM1089882) + spirilloxanthin (MNXM5931) + 2 O2 (MNXM735438)
Not balanced or not checked.

The same reaction in each source database:
- Rhea: spirilloxanthin + 4 reduced [2Fe-2S]-[ferredoxin] + 2 O2 + 4 H(+) = 2-oxospirilloxanthin + 4 oxidized [2Fe-2S]-[ferredoxin] + 3 H2O

Names: spheroidene monooxygenase
EC numbers: 1.14.15.9 (spheroidene monooxygenase)
Source identifiers: Rhea 33039
MetaNetX MNXR166828
